Reaction catalysed:
- octanoyl-[ACP] + L-lysyl-[protein] = N(6)-octanoyl-L-lysyl-[protein] + holo-[ACP] + H(+)
Rhea reactions: octanoyl-[ACP] + L-lysyl-[protein] = N(6)-octanoyl-L-lysyl-[protein] + holo-[ACP] + H(+) (RHEA:17665)
Pathways recorded on its proteins:
- Protein modification; protein lipoylation via endogenous pathway; protein N(6)-(lipoyl)lysine from octanoyl-[acyl-carrier-protein] (463)

Swiss-Prot proteins (463 in 460 organisms):
- Acidiphilium cryptum (strain JF-5): lipB (A5G0V3)
- Acidobacterium capsulatum (strain ATCC 51196 / DSM 11244 / BCRC 80197 / JCM 7670 / NBRC 15755 / NCIMB 13165 / 161): lipB (C1F3S1)
- Acidothermus cellulolyticus (strain ATCC 43068 / DSM 8971 / 11B): lipB (A0LTE0)
- Acinetobacter baylyi (strain ATCC 33305 / BD413 / ADP1): lipB (Q6F8H3)
- Actinobacillus pleuropneumoniae serotype 3 (strain JL03): lipB (B0BRS0)
- Actinobacillus pleuropneumoniae serotype 5b (strain L20): lipB (A3N2P2)
- Actinobacillus pleuropneumoniae serotype 7 (strain AP76): lipB (B3H2J1)
- Actinobacillus succinogenes (strain ATCC 55618 / DSM 22257 / CCUG 43843 / 130Z): lipB (A6VM78)
- Aeromonas hydrophila subsp. hydrophila (strain ATCC 7966 / DSM 30187 / BCRC 13018 / CCUG 14551 / JCM 1027 / KCTC 2358 / NCIMB 9240 / NCTC 8049): lipB (A0KNA1)
- Aeromonas salmonicida (strain A449): lipB (A4SJV7)
- Afipia carboxidovorans (strain ATCC 49405 / DSM 1227 / KCTC 32145 / OM5) (Oligotropha carboxidovorans): lipB (B6JF54)
- Agrobacterium fabrum (strain C58 / ATCC 33970) (Agrobacterium tumefaciens (strain C58)): lipB (Q8UF44)
- Albidiferax ferrireducens (strain ATCC BAA-621 / DSM 15236 / T118) (Rhodoferax ferrireducens): lipB (Q21RG9)
- Alcanivorax borkumensis (strain ATCC 700651 / DSM 11573 / NCIMB 13689 / SK2): lipB (Q0VN37)
- Aliivibrio fischeri (strain ATCC 700601 / ES114) (Vibrio fischeri): lipB (Q5E6V8)
- Alkalilimnicola ehrlichii (strain ATCC BAA-1101 / DSM 17681 / MLHE-1): lipB (Q0ACA3)
- Alkaliphilus metalliredigens (strain QYMF): lipB (A6TWD0)
- Anaplasma marginale (strain Florida): lipB (B9KJ95)
- Anaplasma marginale (strain St. Maries): lipB (Q5PA33)
- Anaplasma phagocytophilum (strain HZ): lipB (Q2GL91)
- Anoxybacillus flavithermus (strain DSM 21510 / WK1): lipM (B7GHD6)
- Arabidopsis thaliana (Mouse-ear cress): LIP2P2 (P0C7R2), LIP2 (Q9SXP7), LIP2P (Q948J9)
- Aromatoleum aromaticum (strain DSM 19018 / LMG 30748 / EbN1) (Azoarcus sp. (strain EbN1)): lipB (Q5P4B9)
- Arthrobacter sp. (strain FB24): lipB (A0JVC9)
- Azoarcus olearius: lipB (A1K1U6)
- Azotobacter vinelandii (strain DJ / ATCC BAA-1303): lipB (C1DMR0)
- Bacillus anthracis: lipM (Q81M24)
- Bacillus cereus (strain ATCC 14579 / DSM 31 / CCUG 7414 / JCM 2152 / NBRC 15305 / NCIMB 9373 / NCTC 2599 / NRRL B-3711): lipM (Q818P0)
- Bacillus subtilis (strain 168): lipM (P54511)
- Bacillus velezensis (strain DSM 23117 / BGSC 10A6 / LMG 26770 / FZB42) (Bacillus amyloliquefaciens subsp. plantarum): lipM (A7Z6M0)
- Bacteroides fragilis (strain ATCC 25285 / DSM 2151 / CCUG 4856 / JCM 11019 / LMG 10263 / NCTC 9343 / Onslow / VPI 2553 / EN-2): lipB (Q5LDM3)
- Bacteroides fragilis (strain YCH46): lipB (Q64UP8)
- Bacteroides thetaiotaomicron (strain ATCC 29148 / DSM 2079 / JCM 5827 / CCUG 10774 / NCTC 10582 / VPI-5482 / E50): lipB (Q8A8S8)
- Bartonella bacilliformis (strain ATCC 35685 / KC583 / Herrer 020/F12,63): lipB (A1UT80)
- Bartonella henselae (strain ATCC 49882 / DSM 28221 / CCUG 30454 / Houston 1) (Rochalimaea henselae): lipB (Q6G3I3)
- Bartonella quintana (strain Toulouse) (Rochalimaea quintana): lipB (Q6FZQ9)
- Bartonella tribocorum (strain DSM 28219 / CCUG 45778 / CIP 105476 / IBS 506): lipB (A9IVX0)
- Baumannia cicadellinicola subsp. Homalodisca coagulata: lipB (Q1LTM4)
- Bdellovibrio bacteriovorus (strain ATCC 15356 / DSM 50701 / NCIMB 9529 / HD100): lipB (Q6MPS6)
- Bordetella avium (strain 197N): lipB (Q2L1E2)
- Bordetella bronchiseptica (strain ATCC BAA-588 / NCTC 13252 / RB50) (Alcaligenes bronchisepticus): lipB (Q7WR01)
- Bordetella parapertussis (strain 12822 / ATCC BAA-587 / NCTC 13253): lipB (Q7W223)
- Bordetella pertussis (strain Tohama I / ATCC BAA-589 / NCTC 13251): lipB (Q7W0K9)
- Bordetella petrii (strain ATCC BAA-461 / DSM 12804 / CCUG 43448 / CIP 107267 / Se-1111R): lipB (A9IH67)
- Bradyrhizobium diazoefficiens (strain JCM 10833 / BCRC 13528 / IAM 13628 / NBRC 14792 / USDA 110): lipB (Q89JM6)
- Bradyrhizobium sp. (strain BTAi1 / ATCC BAA-1182): lipB (A5EL70)
- Bradyrhizobium sp. (strain ORS 278): lipB (A4YT30)
- Brevibacillus brevis (strain 47 / JCM 6285 / NBRC 100599): lipM (C0ZBW9)
- Brucella abortus (strain 2308): lipB (Q2YKK8)
- Brucella abortus biovar 1 (strain 9-941): lipB (Q577Y8)
- Brucella melitensis biotype 1 (strain ATCC 23456 / CCUG 17765 / NCTC 10094 / 16M): lipB (Q8YC54)
- Brucella melitensis biotype 2 (strain ATCC 23457): lipB (C0RLB0)
- Brucella suis biovar 1 (strain 1330): lipB (Q8FW72)
- Buchnera aphidicola subsp. Acyrthosiphon pisum (strain APS) (Acyrthosiphon pisum symbiotic bacterium): lipB (P57356)
- Buchnera aphidicola subsp. Baizongia pistaciae (strain Bp): lipB (Q89AL8)
- Buchnera aphidicola subsp. Schizaphis graminum (strain Sg): lipB (Q8K9Q3)
- Burkholderia ambifaria (strain ATCC BAA-244 / DSM 16087 / CCUG 44356 / LMG 19182 / AMMD) (Burkholderia cepacia (strain AMMD)): lipB (Q0BBH9)
- Burkholderia ambifaria (strain MC40-6): lipB (B1YNM7)
- Burkholderia cenocepacia (strain HI2424): lipB (A0KAV9)
- Burkholderia lata (strain ATCC 17760 / DSM 23089 / LMG 22485 / NCIMB 9086 / R18194 / 383): lipB (Q39CJ1)
- Burkholderia mallei (strain ATCC 23344): lipB (Q62N15)
- Burkholderia mallei (strain NCTC 10229): lipB (A2S5Y8)
- Burkholderia mallei (strain NCTC 10247): lipB (A3MR18)
- Burkholderia mallei (strain SAVP1): lipB (A1V017)
- Burkholderia multivorans (strain ATCC 17616 / 249): lipB (A9AEG7)
- Burkholderia orbicola (strain AU 1054): lipB (Q1BT81)
- Burkholderia orbicola (strain MC0-3): lipB (B1JZ91)
- Burkholderia pseudomallei (strain 1106a): lipB (A3NQX5)
- Burkholderia pseudomallei (strain 1710b): lipB (Q3JWL3)
- Burkholderia pseudomallei (strain 668): lipB (A3N575)
- Burkholderia pseudomallei (strain K96243): lipB (Q63XX6)
- Burkholderia thailandensis (strain ATCC 700388 / DSM 13276 / CCUG 48851 / CIP 106301 / E264): lipB (Q2T1K6)
- Burkholderia vietnamiensis (strain G4 / LMG 22486) (Burkholderia cepacia (strain R1808)): lipB (A4JI72)
- Caldanaerobacter subterraneus subsp. tengcongensis (strain DSM 15242 / JCM 11007 / NBRC 100824 / MB4) (Thermoanaerobacter tengcongensis): lipB (Q8R9E0)
- Caldicellulosiruptor bescii (strain ATCC BAA-1888 / DSM 6725 / KCTC 15123 / Z-1320) (Anaerocellum thermophilum): lipB (B9MQ23)
- Caldicellulosiruptor saccharolyticus (strain ATCC 43494 / DSM 8903 / Tp8T 6331): lipB (A4XHV1)
- Carboxydothermus hydrogenoformans (strain ATCC BAA-161 / DSM 6008 / Z-2901): lipM (Q3AET1)
- Caulobacter vibrioides (strain ATCC 19089 / CIP 103742 / CB 15) (Caulobacter crescentus): lipB (Q9A6B8)
- Cellvibrio japonicus (strain Ueda107) (Pseudomonas fluorescens subsp. cellulosa): lipB (B3PKN9)
- Cereibacter sphaeroides (strain ATCC 17023 / DSM 158 / JCM 6121 / CCUG 31486 / LMG 2827 / NBRC 12203 / NCIMB 8253 / ATH 2.4.1.) (Rhodobacter sphaeroides): lipB (Q3J5A6)
- Cereibacter sphaeroides (strain ATCC 17025 / ATH 2.4.3) (Rhodobacter sphaeroides): lipB (A4WQA7)
- Cereibacter sphaeroides (strain ATCC 17029 / ATH 2.4.9) (Rhodobacter sphaeroides): lipB (A3PH28)
- Chelativorans sp. (strain BNC1): lipB (Q11JI3)
- Chloroflexus aggregans (strain MD-66 / DSM 9485): lipB (B8G783)
- Chloroflexus aurantiacus (strain ATCC 29364 / DSM 637 / Y-400-fl): lipB (B9LM66)
- Chloroflexus aurantiacus (strain ATCC 29366 / DSM 635 / J-10-fl): lipB (A9WKF8)
- Christiangramia forsetii (strain DSM 17595 / CGMCC 1.15422 / KT0803) (Gramella forsetii): lipB (A0M5H7)
- Chromobacterium violaceum (strain ATCC 12472 / DSM 30191 / JCM 1249 / CCUG 213 / NBRC 12614 / NCIMB 9131 / NCTC 9757 / MK): lipB (Q7NTG0)
- Chromohalobacter israelensis (strain ATCC BAA-138 / DSM 3043 / CIP 106854 / NCIMB 13768 / 1H11) (Chromohalobacter salexigens): lipB (Q1QXA4)
- Citrifermentans bemidjiense (strain ATCC BAA-1014 / DSM 16622 / JCM 12645 / Bem) (Geobacter bemidjiensis): lipB (B5EDZ5)
- Citrobacter koseri (strain ATCC BAA-895 / CDC 4225-83 / SGSC4696): lipB (A8AJH4)
- Clavibacter michiganensis subsp. michiganensis (strain NCPPB 382): lipB (A5CQA0)
- Clavibacter sepedonicus (Clavibacter michiganensis subsp. sepedonicus): lipB (B0RE23)
- Clostridioides difficile (strain 630) (Peptoclostridium difficile): lipM (Q189T1)
- Clostridium kluyveri (strain ATCC 8527 / DSM 555 / NBRC 12016 / NCIMB 10680 / K1): lipB (A5MZJ0)
- Colwellia psychrerythraea (strain 34H / ATCC BAA-681) (Vibrio psychroerythus): lipB (Q484R7)
- Corynebacterium aurimucosum (strain ATCC 700975 / DSM 44827 / CIP 107346 / CN-1) (Corynebacterium nigricans): lipB (C3PHK5)
- Corynebacterium diphtheriae (strain ATCC 700971 / NCTC 13129 / Biotype gravis): lipB (Q6NG87)
- Corynebacterium efficiens (strain DSM 44549 / YS-314 / AJ 12310 / JCM 11189 / NBRC 100395): lipB (Q8FNP5)
- Corynebacterium glutamicum (strain ATCC 13032 / DSM 20300 / JCM 1318 / BCRC 11384 / CCUG 27702 / LMG 3730 / NBRC 12168 / NCIMB 10025 / NRRL B-2784 / 534): lipB (Q8NNJ1)
- Corynebacterium glutamicum (strain R): lipB (A4QFS2)
- Corynebacterium jeikeium (strain K411): lipB (Q4JWD9)
- Coxiella burnetii (strain CbuG_Q212) (Coxiella burnetii (strain Q212)): lipB (B6IZL5)
- Coxiella burnetii (strain CbuK_Q154) (Coxiella burnetii (strain Q154)): lipB (B6J7S2)
- Coxiella burnetii (strain Dugway 5J108-111): lipB (A9KFW4)
- Coxiella burnetii (strain RSA 331 / Henzerling II): lipB (A9NDX7)
- Coxiella burnetii (strain RSA 493 / Nine Mile phase I): lipB (Q83C64)
- Cupriavidus necator (strain ATCC 17699 / DSM 428 / KCTC 22496 / NCIMB 10442 / H16 / Stanier 337) (Ralstonia eutropha): lipB (Q0KFE7)
- Cupriavidus pinatubonensis (strain JMP 134 / LMG 1197) (Cupriavidus necator (strain JMP 134)): lipB (Q477G6)
- Cutibacterium acnes (strain DSM 16379 / KPA171202) (Propionibacterium acnes): lipB (Q6A9W7)
- Cyanidium caldarium (Red alga): lipB (O19898)
- Cytophaga hutchinsonii (strain ATCC 33406 / DSM 1761 / CIP 103989 / NBRC 15051 / NCIMB 9469 / D465): lipB (Q11XW2)
- Danio rerio (Zebrafish) (Brachydanio rerio): lipt2 (Q29R99)
- Dechloromonas aromatica (strain RCB): lipB (Q47JD4)
- Deinococcus radiodurans (strain ATCC 13939 / DSM 20539 / JCM 16871 / CCUG 27074 / LMG 4051 / NBRC 15346 / NCIMB 9279 / VKM B-1422 / R1): lipB (Q9RWA5)
- Delftia acidovorans (strain DSM 14801 / SPH-1): lipB (A9BPT8)
- Desulforamulus reducens (strain ATCC BAA-1160 / DSM 100696 / MI-1) (Desulfotomaculum reducens): lipB (A4J246)
- Desulfotalea psychrophila (strain LSv54 / DSM 12343): lipB (Q6ARJ9)
- Desulfovibrio desulfuricans (strain ATCC 27774 / DSM 6949 / MB): lipB (B8J3G1)
- Dichelobacter nodosus (strain VCS1703A): lipB (A5EY93)
- Dictyoglomus thermophilum (strain ATCC 35947 / DSM 3960 / H-6-12): lipB (B5YD73)
- Dictyoglomus turgidum (strain DSM 6724 / Z-1310): lipB (B8DZW2)
- Dinoroseobacter shibae (strain DSM 16493 / NCIMB 14021 / DFL 12): lipB (A8LRT6)
- Drosophila melanogaster (Fruit fly): Lipt2 (Q9VN27)
- Ectopseudomonas mendocina (strain ymp) (Pseudomonas mendocina): lipB (A4XYX4)
- Ehrlichia canis (strain Jake): lipB (Q3YRI1)
- Ehrlichia chaffeensis (strain ATCC CRL-10679 / Arkansas): lipB (Q2GH92)
- Ehrlichia ruminantium (strain Gardel): lipB (Q5FFZ7)
- Ehrlichia ruminantium (strain Welgevonden): lipB (Q5HAP4)
- Ehrlichia sennetsu (strain ATCC VR-367 / Miyayama) (Neorickettsia sennetsu): lipB (Q2GEU6)
- Enterobacter sp. (strain 638): lipB (A4W816)
- Erwinia tasmaniensis (strain DSM 17950 / CFBP 7177 / CIP 109463 / NCPPB 4357 / Et1/99): lipB (B2VBK0)
- Erythrobacter litoralis (strain HTCC2594): lipB (Q2NDR7)
- Escherichia coli (strain 55989 / EAEC): lipB (B7L9H4)
- Escherichia coli (strain ATCC 8739 / DSM 1576 / NBRC 3972 / NCIMB 8545 / WDCM 00012 / Crooks): lipB (B1IYH8)
- Escherichia coli (strain K12 / MC4100 / BW2952): lipB (C4ZWB7)
- Escherichia coli (strain K12): lipB (P60720)
- Escherichia coli (strain SE11): lipB (B6I139)
- Escherichia coli (strain SMS-3-5 / SECEC): lipB (B1LKM1)
- Escherichia coli (strain UTI89 / UPEC): lipB (Q1RET2)
- Escherichia coli O127:H6 (strain E2348/69 / EPEC): lipB (B7UKS0)
- Escherichia coli O139:H28 (strain E24377A / ETEC): lipB (A7ZJ18)
- Escherichia coli O157:H7: lipB (P60721)
- Escherichia coli O157:H7 (strain EC4115 / EHEC): lipB (B5YQI1)
- Escherichia coli O17:K52:H18 (strain UMN026 / ExPEC): lipB (B7N9N6)
- Escherichia coli O1:K1 / APEC: lipB (A1A8Q5)
- Escherichia coli O45:K1 (strain S88 / ExPEC): lipB (B7MFQ3)
- Escherichia coli O6:H1 (strain CFT073 / ATCC 700928 / UPEC): lipB (P60722)
- Escherichia coli O6:K15:H31 (strain 536 / UPEC): lipB (Q0TK43)
- Escherichia coli O7:K1 (strain IAI39 / ExPEC): lipB (B7NLY9)
- Escherichia coli O8 (strain IAI1): lipB (B7M5F7)
- Escherichia coli O81 (strain ED1a): lipB (B7MRR7)
- Escherichia coli O9:H4 (strain HS): lipB (A7ZXQ7)
- Exiguobacterium artemiae (strain DSM 17290 / CCUG 55495 / CIP 109462 / JCM 13490 / 255-15) (Exiguobacterium sibiricum): lipM (B1YLP0)
- Exiguobacterium sp. (strain ATCC BAA-1283 / AT1b): lipM (C4KZ18)
- Flavobacterium johnsoniae (strain ATCC 17061 / DSM 2064 / JCM 8514 / BCRC 14874 / CCUG 350202 / NBRC 14942 / NCIMB 11054 / UW101) (Cytophaga johnsonae): lipB (A5FIL6)
- Flavobacterium psychrophilum (strain ATCC 49511 / DSM 21280 / CIP 103535 / JIP02/86): lipB (A6GYW1)
- Francisella tularensis subsp. holarctica (strain FTNF002-00 / FTA): lipB (A7NC90)
- Francisella tularensis subsp. holarctica (strain LVS): lipB (Q2A3E7)
- Francisella tularensis subsp. holarctica (strain OSU18): lipB (Q0BLW1)
- Francisella tularensis subsp. mediasiatica (strain FSC147): lipB (B2SGJ2)
- Francisella tularensis subsp. novicida (strain ATCC 15482 / CCUG 33449 / U112): lipB (A0Q6D2)
- Francisella tularensis subsp. tularensis (strain FSC 198): lipB (Q14HH8)
- Francisella tularensis subsp. tularensis (strain SCHU S4 / Schu 4): lipB (Q5NG26)
- Francisella tularensis subsp. tularensis (strain WY96-3418): lipB (A4IXX8)
- Frankia casuarinae (strain DSM 45818 / CECT 9043 / HFP020203 / CcI3): lipB (Q2JB35)
- Geobacillus kaustophilus (strain HTA426): lipM (Q5KX81)
- Geobacter metallireducens (strain ATCC 53774 / DSM 7210 / GS-15): lipB (Q39S09)
- Geobacter sp. (strain M21): lipB (C6E0V3)
- Geobacter sulfurreducens (strain ATCC 51573 / DSM 12127 / PCA): lipB (Q74AE2)
- Geotalea uraniireducens (strain Rf4) (Geobacter uraniireducens): lipB (A5GAC4)
- Gloeobacter violaceus (strain ATCC 29082 / PCC 7421): lipB (Q7ND22)
- Gluconacetobacter diazotrophicus (strain ATCC 49037 / DSM 5601 / CCUG 37298 / CIP 103539 / LMG 7603 / PAl5): lipB (A9HJ12)
- Gluconobacter oxydans (strain 621H) (Gluconobacter suboxydans): lipB (Q5FUX5)
- Haemophilus ducreyi (strain 35000HP / ATCC 700724): lipB (Q7VKB0)
- Haemophilus influenzae (strain 86-028NP): lipB (Q4QPL7)
- Haemophilus influenzae (strain ATCC 51907 / DSM 11121 / KW20 / Rd): lipB (P44464)
- Haemophilus influenzae (strain PittEE): lipB (A5UBB1)
- Haemophilus influenzae (strain PittGG): lipB (A5UFJ9)
- Hahella chejuensis (strain KCTC 2396): lipB (Q2SA37)
- Halalkalibacterium halodurans (strain ATCC BAA-125 / DSM 18197 / FERM 7344 / JCM 9153 / C-125) (Bacillus halodurans): lipM (Q9K938)
- Halorhodospira halophila (strain DSM 244 / SL1) (Ectothiorhodospira halophila (strain DSM 244 / SL1)): lipB (A1WVS9)
- Herminiimonas arsenicoxydans: lipB (A4G9C5)
- Histophilus somni (strain 129Pt) (Haemophilus somnus): lipB (Q0I1H7)
- Histophilus somni (strain 2336) (Haemophilus somnus): lipB (B0UVP8)
- Homo sapiens (Human): LIPT2 (A6NK58)
- Hydrogenovibrio crunogenus (strain DSM 25203 / XCL-2) (Thiomicrospira crunogena): lipB (Q31F43)
- Hyphomonas neptunium (strain ATCC 15444): lipB (Q0C3A9)
- Idiomarina loihiensis (strain ATCC BAA-735 / DSM 15497 / L2-TR): lipB (Q5QYE6)
- Jannaschia sp. (strain CCS1): lipB (Q28SZ3)
- Janthinobacterium sp. (strain Marseille) (Minibacterium massiliensis): lipB (A6T344)
- Klebsiella pneumoniae subsp. pneumoniae (strain ATCC 700721 / MGH 78578): lipB (A6T691)
- Klebsiella variicola (strain 342) (Klebsiella pneumoniae): lipB (B5XZS4)
- Kluyveromyces lactis (strain ATCC 8585 / CBS 2359 / DSM 70799 / NBRC 1267 / NRRL Y-1140 / WM37) (Yeast) (Candida sphaerica): LIPB (O13476)
- Kocuria rhizophila (strain ATCC 9341 / DSM 348 / NBRC 103217 / DC2201): lipB (B2GJ87)
- Koribacter versatilis (strain Ellin345): lipB (Q1IIJ5)
- Kyrpidia tusciae (strain DSM 2912 / NBRC 15312 / T2) (Bacillus tusciae): lipM (D5WQ56)
- Laribacter hongkongensis (strain HLHK9): lipB (C1D5T4)
- Legionella pneumophila (strain Corby): lipB (A5IC06)
- Legionella pneumophila (strain Lens): lipB (Q5WWD9)
- Legionella pneumophila (strain Paris): lipB (Q5X551)
- Legionella pneumophila subsp. pneumophila (strain Philadelphia 1 / ATCC 33152 / DSM 7513): lipB (Q5ZVC9)
- Leifsonia xyli subsp. xyli (strain CTCB07): lipB (Q6AFG6)
- Leptospira borgpetersenii serovar Hardjo-bovis (strain JB197): lipB (Q04TD5)
- Leptospira borgpetersenii serovar Hardjo-bovis (strain L550): lipB (Q052G1)
- Leptospira interrogans serogroup Icterohaemorrhagiae serovar Lai (strain 56601): lipB (Q8F5F1)
- Leptospira interrogans serogroup Icterohaemorrhagiae serovar copenhageni (strain Fiocruz L1-130): lipB (Q72QP1)
- Lysinibacillus sphaericus (strain C3-41): lipM (B1HS22)
- Macrococcoides caseolyticum (strain JCSC5402) (Macrococcus caseolyticus): lipM (B9E6R6)
- Magnetococcus marinus (strain ATCC BAA-1437 / JCM 17883 / MC-1): lipB (A0L510)
- Mannheimia succiniciproducens (strain KCTC 0769BP / MBEL55E): lipB (Q65RH6)
- Maricaulis maris (strain MCS10) (Caulobacter maris): lipB (Q0ANV0)
- Maridesulfovibrio salexigens (strain ATCC 14822 / DSM 2638 / NCIMB 8403 / VKM B-1763) (Desulfovibrio salexigens): lipB (C6BZY6)
- Marinobacter nauticus (strain ATCC 700491 / DSM 11845 / VT8) (Marinobacter aquaeolei): lipB (A1U3B4)
- Marinomonas sp. (strain MWYL1): lipB (A6VZ75)
- Mesorhizobium japonicum (strain LMG 29417 / CECT 9101 / MAFF 303099) (Mesorhizobium loti (strain MAFF 303099)): lipB (Q98KT0)
- Methylibium petroleiphilum (strain ATCC BAA-1232 / LMG 22953 / PM1): lipB (A2SCI8)
- Methylobacillus flagellatus (strain ATCC 51484 / DSM 6875 / VKM B-1610 / KT): lipB (Q1GYC2)
- Methylococcus capsulatus (strain ATCC 33009 / NCIMB 11132 / Bath): lipB (Q60CJ7)
- Moorella thermoacetica (strain ATCC 39073 / JCM 9320): lipM (Q2RH52)
- Mus musculus (Mouse): Lipt2 (Q9D009)
- Mycobacterium avium (strain 104): lipB (A0QEY7)
- Mycobacterium bovis (strain ATCC BAA-935 / AF2122/97): lipB (Q7VEN4)
- Mycobacterium bovis (strain BCG / Pasteur 1173P2): lipB (A1KKQ9)
- Mycobacterium bovis (strain BCG / Tokyo 172 / ATCC 35737 / TMC 1019): lipB (C1AQD2)
- Mycobacterium leprae (strain Br4923): lipB (B8ZQK0)
- Mycobacterium leprae (strain TN): lipB (O32961)
- Mycobacterium marinum (strain ATCC BAA-535 / M): lipB (B2HHL3)
- Mycobacterium sp. (strain JLS): lipB (A3Q1S7)
- Mycobacterium sp. (strain KMS): lipB (A1UIB3)
- Mycobacterium sp. (strain MCS): lipB (Q1B6R2)
- Mycobacterium tuberculosis (strain ATCC 25177 / H37Ra): lipB (A5U4P5)
- Mycobacterium tuberculosis (strain ATCC 25618 / H37Rv): lipB (P9WK83)
- Mycobacterium tuberculosis (strain CDC 1551 / Oshkosh): lipB (P9WK82)
- Mycobacterium ulcerans (strain Agy99): lipB (A0PNH8)
- Mycolicibacterium gilvum (strain PYR-GCK) (Mycobacterium gilvum (strain PYR-GCK)): lipB (A4TBJ9)
- Mycolicibacterium paratuberculosis (strain ATCC BAA-968 / K-10) (Mycobacterium paratuberculosis): lipB (Q73YJ7)
- Mycolicibacterium smegmatis (strain ATCC 700084 / mc(2)155) (Mycobacterium smegmatis): lipB (A0R074)
- Mycolicibacterium vanbaalenii (strain DSM 7251 / JCM 13017 / BCRC 16820 / KCTC 9966 / NRRL B-24157 / PYR-1) (Mycobacterium vanbaalenii): lipB (A1TB25)
- Myxococcus xanthus: lipB (Q9X6X4)
- Neisseria gonorrhoeae (strain ATCC 700825 / FA 1090): lipB (Q5F8I1)
- Neisseria gonorrhoeae (strain NCCP11945): lipB (B4RLL0)
- Neisseria meningitidis serogroup A / serotype 4A (strain DSM 15465 / Z2491): lipB (Q9JUC7)
- Neisseria meningitidis serogroup B (strain ATCC BAA-335 / MC58): lipB (Q9JZA4)
- Neisseria meningitidis serogroup C (strain 053442): lipB (A9LZ96)
- Neisseria meningitidis serogroup C / serotype 2a (strain ATCC 700532 / DSM 15464 / FAM18): lipB (A1KU21)
- Nitratidesulfovibrio vulgaris (strain ATCC 29579 / DSM 644 / CCUG 34227 / NCIMB 8303 / VKM B-1760 / Hildenborough) (Desulfovibrio vulgaris): lipB (Q72DM3)
- Nitratidesulfovibrio vulgaris (strain DP4) (Desulfovibrio vulgaris): lipB (A1VF78)
- Nitratidesulfovibrio vulgaris (strain DSM 19637 / Miyazaki F) (Desulfovibrio vulgaris): lipB (B8DRR1)
- Nitrobacter hamburgensis (strain DSM 10229 / NCIMB 13809 / X14): lipB (Q1QLD9)
- Nitrobacter winogradskyi (strain ATCC 25391 / DSM 10237 / CIP 104748 / NCIMB 11846 / Nb-255): lipB (Q3SRU9)
- Nitrosococcus oceani (strain ATCC 19707 / BCRC 17464 / JCM 30415 / NCIMB 11848 / C-107): lipB (Q3J7W3)
- Nitrosomonas europaea (strain ATCC 19718 / CIP 103999 / KCTC 2705 / NBRC 14298): lipB (Q82UJ6)
- Nitrosomonas eutropha (strain DSM 101675 / C91 / Nm57): lipB (Q0AI04)
- Nitrosospira multiformis (strain ATCC 25196 / NCIMB 11849 / C 71): lipB (Q2Y7I8)
- Nocardia farcinica (strain IFM 10152): lipB (Q5YZ58)
- Nostoc punctiforme (strain ATCC 29133 / PCC 73102): lipB (B2IVM2)
- Nostoc sp. (strain PCC 7120 / SAG 25.82 / UTEX 2576): lipB (Q8YSA4)
- Novosphingobium aromaticivorans (strain ATCC 700278 / DSM 12444 / CCUG 56034 / CIP 105152 / NBRC 16084 / F199): lipB (Q2GC80)
- Oceanobacillus iheyensis (strain DSM 14371 / CIP 107618 / JCM 11309 / KCTC 3954 / HTE831): lipM (Q8ERL9)
- Oleidesulfovibrio alaskensis (strain ATCC BAA-1058 / DSM 17464 / G20) (Desulfovibrio alaskensis): lipB (Q30XT7)
- Orientia tsutsugamushi (strain Boryong) (Rickettsia tsutsugamushi): lipB (A5CEL3)
- Orientia tsutsugamushi (strain Ikeda) (Rickettsia tsutsugamushi): lipB (B3CRE6)
- Paenarthrobacter aurescens (strain TC1): lipB (A1R5J6)
- Parabacteroides distasonis (strain ATCC 8503 / DSM 20701 / CIP 104284 / JCM 5825 / NCTC 11152): lipB (A6L9E1)
- Paraburkholderia phymatum (strain DSM 17167 / CIP 108236 / LMG 21445 / STM815) (Burkholderia phymatum): lipB (B2JC45)
- Paraburkholderia phytofirmans (strain DSM 17436 / LMG 22146 / PsJN) (Burkholderia phytofirmans): lipB (B2SWY4)
- Paraburkholderia xenovorans (strain LB400): lipB (Q146F2)
- Paracidovorax citrulli (strain AAC00-1) (Acidovorax citrulli): lipB (A1TJ32)
- Paracoccus denitrificans (strain Pd 1222): lipB (A1B3D5)
- Paracoccus versutus (Thiobacillus versutus): lipB (Q00520)
- Paramagnetospirillum magneticum (strain ATCC 700264 / AMB-1) (Magnetospirillum magneticum): lipB (Q2W9F0)
- Parasynechococcus marenigrum (strain WH8102): lipB (Q7U8F2)
- Parvibaculum lavamentivorans (strain DS-1 / DSM 13023 / NCIMB 13966): lipB (A7HWU9)
- Pasteurella multocida (strain Pm70): lipB (P57977)
- Pectobacterium atrosepticum (strain SCRI 1043 / ATCC BAA-672) (Erwinia carotovora subsp. atroseptica): lipB (Q6D7M7)
- Pectobacterium carotovorum subsp. carotovorum (strain PC1): lipB (C6DBV7)
- Pelagibacter ubique (strain HTCC1062): lipB (Q4FLP4)
- Pelobacter propionicus (strain DSM 2379 / NBRC 103807 / OttBd1): lipB (A1AMT7)
- Persephonella marina (strain DSM 14350 / EX-H1): lipB (C0QQ61)
- Photobacterium profundum (strain SS9): lipB (Q6LN88)
- Photorhabdus laumondii subsp. laumondii (strain DSM 15139 / CIP 105565 / TT01) (Photorhabdus luminescens subsp. laumondii): lipB (Q7N766)
- Picrophilus torridus (strain ATCC 700027 / DSM 9790 / JCM 10055 / NBRC 100828 / KAW 2/3): lipB1 (Q6L1M2), lipB2 (Q6KZK7)
- Polaromonas naphthalenivorans (strain CJ2): lipB (A1VIU0)
- Polaromonas sp. (strain JS666 / ATCC BAA-500): lipB (Q12GR3)
- Polynucleobacter asymbioticus (strain DSM 18221 / CIP 109841 / QLW-P1DMWA-1) (Polynucleobacter necessarius subsp. asymbioticus): lipB (A4T0B0)
- Polynucleobacter necessarius subsp. necessarius (strain STIR1): lipB (B1XSA5)
- Porphyromonas gingivalis (strain ATCC BAA-308 / W83): lipB (Q7MUY1)
- Prochlorococcus marinus (strain AS9601): lipB (A2BPM9)
- Prochlorococcus marinus (strain MIT 9211): lipB (A9BE20)
- Prochlorococcus marinus (strain MIT 9215): lipB (A8G3B3)
- Prochlorococcus marinus (strain MIT 9301): lipB (A3PBB9)
- Prochlorococcus marinus (strain MIT 9312): lipB (Q31CD7)
- Prochlorococcus marinus (strain MIT 9313): lipB (Q7V8V9)
- Prochlorococcus marinus (strain MIT 9515): lipB (A2BV61)
- Prochlorococcus marinus (strain NATL1A): lipB (A2C0K7)
- Prochlorococcus marinus (strain NATL2A): lipB (Q46H10)
- Prochlorococcus marinus (strain SARG / CCMP1375 / SS120): lipB (Q7VDH8)
- Prochlorococcus marinus subsp. pastoris (strain CCMP1986 / NIES-2087 / MED4): lipB (Q7V2R8)
- Prochlorothrix hollandica: lipB (Q51854)
- Pseudarthrobacter chlorophenolicus (strain ATCC 700700 / DSM 12829 / CIP 107037 / JCM 12360 / KCTC 9906 / NCIMB 13794 / A6) (Arthrobacter chlorophenolicus): lipB (B8HGZ8)
- Pseudoalteromonas atlantica (strain T6c / ATCC BAA-1087): lipB (Q15VL2)
- Pseudoalteromonas translucida (strain TAC 125): lipB (Q3IJ80)
- Pseudomonas aeruginosa (strain ATCC 15692 / DSM 22644 / CIP 104116 / JCM 14847 / LMG 12228 / 1C / PRS 101 / PAO1): lipB (Q9X6V9)
- Pseudomonas aeruginosa (strain LESB58): lipB (B7V8B6)
- Pseudomonas aeruginosa (strain UCBPP-PA14): lipB (Q02SG4)
- Pseudomonas entomophila (strain DSM 28517 / CCUG 61470 / CECT 7985 / L48): lipB (Q1I4G0)
- Pseudomonas fluorescens (strain ATCC BAA-477 / NRRL B-23932 / Pf-5): lipB (Q4K5G9)
- Pseudomonas fluorescens (strain Pf0-1): lipB (Q3K6A3)
- Pseudomonas fluorescens (strain SBW25): lipB (C3K2L9)
- Pseudomonas paraeruginosa (strain DSM 24068 / PA7) (Pseudomonas aeruginosa (strain PA7)): lipB (A6V0B3)
- Pseudomonas putida (strain ATCC 47054 / DSM 6125 / CFBP 8728 / NCIMB 11950 / KT2440): lipB (Q88DM4)
- Pseudomonas putida (strain ATCC 700007 / DSM 6899 / JCM 31910 / BCRC 17059 / LMG 24140 / F1): lipB (A5W9I6)
- Pseudomonas putida (strain GB-1): lipB (B0KJX5)
- Pseudomonas putida (strain W619): lipB (B1J143)
- Pseudomonas savastanoi pv. phaseolicola (strain 1448A / Race 6) (Pseudomonas syringae pv. phaseolicola (strain 1448A / Race 6)): lipB (Q48DM5)
- Pseudomonas syringae pv. syringae (strain B728a): lipB (Q4ZN83)
- Pseudomonas syringae pv. tomato (strain ATCC BAA-871 / DC3000): lipB (Q87VW6)
- Psychrobacter arcticus (strain DSM 17307 / VKM B-2377 / 273-4): lipB (Q4FS63)
- Psychrobacter cryohalolentis (strain ATCC BAA-1226 / DSM 17306 / VKM B-2378 / K5): lipB (Q1QBT8)
- Psychromonas ingrahamii (strain DSM 17664 / CCUG 51855 / 37): lipB (A1SZ16)
- Pyrobaculum aerophilum (strain ATCC 51768 / DSM 7523 / JCM 9630 / CIP 104966 / NBRC 100827 / IM2): lipB (Q8ZUR4)
- Pyrobaculum arsenaticum (strain DSM 13514 / JCM 11321 / PZ6): lipB (A4WK37)
- Pyrobaculum calidifontis (strain DSM 21063 / JCM 11548 / VA1): lipB (A3MW04)
- Ralstonia nicotianae (strain ATCC BAA-1114 / GMI1000) (Ralstonia solanacearum): lipB (Q8Y2L2)
- Ralstonia pickettii (strain 12J): lipB (B2UE02)
- Renibacterium salmoninarum (strain ATCC 33209 / DSM 20767 / JCM 11484 / NBRC 15589 / NCIMB 2235): lipB (A9WS39)
- Rhizobium etli (strain ATCC 51251 / DSM 11541 / JCM 21823 / NBRC 15573 / CFN 42): lipB (Q2K833)
- Rhizobium etli (strain CIAT 652): lipB (B3PP01)
- Rhizobium johnstonii (strain DSM 114642 / LMG 32736 / 3841) (Rhizobium leguminosarum bv. viciae): lipB (Q1MG80)
- Rhizobium meliloti (strain 1021) (Ensifer meliloti) (Sinorhizobium meliloti): lipB (Q92QD5)
- Rhizorhabdus wittichii (strain DSM 6014 / CCUG 31198 / JCM 15750 / NBRC 105917 / EY 4224 / RW1) (Sphingomonas wittichii): lipB (A5V649)
- Rhodococcus jostii (strain RHA1): lipB (Q0SHK6)
- Rhodococcus opacus (strain B4): lipB (C1AUB9)
- Rhodopseudomonas palustris (strain ATCC BAA-98 / CGA009): lipB (Q6N514)
- Rhodopseudomonas palustris (strain BisA53): lipB (Q07L16)
- Rhodopseudomonas palustris (strain BisB18): lipB (Q211P6)
- Rhodopseudomonas palustris (strain BisB5): lipB (Q135D0)
- Rhodopseudomonas palustris (strain HaA2): lipB (Q2IXI4)
- Rhodopseudomonas palustris (strain TIE-1): lipB (B3QAV6)
- Rhodospirillum rubrum (strain ATCC 11170 / ATH 1.1.1 / DSM 467 / LMG 4362 / NCIMB 8255 / S1): lipB (Q2RSU9)
- Rickettsia africae (strain ESF-5): lipB (C3PM18)
- Rickettsia akari (strain Hartford): lipB (A8GQA5)
- Rickettsia bellii (strain OSU 85-389): lipB (A8GUN4)
- Rickettsia bellii (strain RML369-C): lipB (Q1RKI1)
- Rickettsia canadensis (strain McKiel): lipB (A8F0A0)
- Rickettsia conorii (strain ATCC VR-613 / Malish 7): lipB (Q92FX0)
- Rickettsia felis (strain ATCC VR-1525 / URRWXCal2) (Rickettsia azadi): lipB (Q4UJQ5)
- Rickettsia massiliae (strain Mtu5): lipB (A8F300)
- Rickettsia peacockii (strain Rustic): lipB (C4K2Y1)
- Rickettsia prowazekii (strain Madrid E): lipB (Q9ZC91)
- Rickettsia rickettsii (strain Iowa): lipB (B0BVP3)
- Rickettsia rickettsii (strain Sheila Smith): lipB (A8GU54)
- Rickettsia typhi (strain ATCC VR-144 / Wilmington): lipB (Q68VN7)
- Roseiflexus sp. (strain RS-1): lipB (A5US49)
- Rubrobacter xylanophilus (strain DSM 9941 / JCM 11954 / NBRC 16129 / PRD-1): lipB (Q1AT14)
- Ruegeria pomeroyi (strain ATCC 700808 / DSM 15171 / DSS-3) (Silicibacter pomeroyi): lipB (Q5LTM4)
- Ruthia magnifica subsp. Calyptogena magnifica: lipB (A1AWI7)
- Saccharomyces cerevisiae (strain ATCC 204508 / S288c) (Baker's yeast): LIP2 (Q06005)
- Saccharophagus degradans (strain 2-40 / ATCC 43961 / DSM 17024): lipB (Q21FD9)
- Salinibacter ruber (strain DSM 13855 / M31): lipB (Q2RZI1)
- Salinispora arenicola (strain CNS-205): lipB (A8LYF4)
- Salinispora tropica (strain ATCC BAA-916 / DSM 44818 / JCM 13857 / NBRC 105044 / CNB-440): lipB (A4XA20)
- Salmonella choleraesuis (strain SC-B67): lipB (Q57RU1)
- Salmonella paratyphi A (strain ATCC 9150 / SARB42): lipB (Q5PM99)
- Salmonella typhi: lipB (Q8Z8I2)
- Salmonella typhimurium (strain LT2 / SGSC1412 / ATCC 700720): lipB (Q8ZR03)
- Schizosaccharomyces pombe (strain 972 / ATCC 24843) (Fission yeast): SPAC4F10.05c (O36017)
- Serratia proteamaculans (strain 568): lipB (A8GB10)
- Shewanella amazonensis (strain ATCC BAA-1098 / SB2B): lipB (A1S8U0)
- Shewanella baltica (strain OS155 / ATCC BAA-1091): lipB (A3D7P8)
- Shewanella baltica (strain OS185): lipB (A6WRL1)
- Shewanella baltica (strain OS195): lipB (A9L013)
- Shewanella baltica (strain OS223): lipB (B8E4W5)
- Shewanella denitrificans (strain OS217 / ATCC BAA-1090 / DSM 15013): lipB (Q12QX0)
- Shewanella frigidimarina (strain NCIMB 400): lipB (Q087L4)
- Shewanella halifaxensis (strain HAW-EB4): lipB (B0TR56)
- Shewanella loihica (strain ATCC BAA-1088 / PV-4): lipB (A3QH59)
- Shewanella oneidensis (strain ATCC 700550 / JCM 31522 / CIP 106686 / LMG 19005 / NCIMB 14063 / MR-1): lipB (Q8EHQ5)
- Shewanella pealeana (strain ATCC 700345 / ANG-SQ1): lipB (A8H7D4)
- Shewanella piezotolerans (strain WP3 / JCM 13877): lipB (B8CSH6)
- Shewanella putrefaciens (strain CN-32 / ATCC BAA-453): lipB (A4Y9G1)
- Shewanella sediminis (strain HAW-EB3): lipB (A8FZ22)
- Shewanella sp. (strain ANA-3): lipB (A0KTV5)
- Shewanella sp. (strain MR-4): lipB (Q0HLK2)
- Shewanella sp. (strain MR-7): lipB (Q0HXV6)
- Shewanella sp. (strain W3-18-1): lipB (A1RGT3)
- Shewanella woodyi (strain ATCC 51908 / MS32): lipB (B1KDX2)
- Shigella boydii serotype 18 (strain CDC 3083-94 / BS512): lipB (B2TU88)
- Shigella boydii serotype 4 (strain Sb227): lipB (Q324R3)
- Shigella dysenteriae serotype 1 (strain Sd197): lipB (Q32IV0)
- Shigella flexneri: lipB (Q7UDD0)
- Shigella flexneri serotype 5b (strain 8401): lipB (Q0T6P0)
- Shigella sonnei (strain Ss046): lipB (Q3Z4G2)
- Sinorhizobium medicae (strain WSM419) (Ensifer medicae): lipB (A6U899)
- Sodalis glossinidius (strain morsitans): lipB (Q2NUV7)
- Solibacter usitatus (strain Ellin6076): lipB (Q02AK4)
- Sphingopyxis alaskensis (strain DSM 13593 / LMG 18877 / RB2256) (Sphingomonas alaskensis): lipB (Q1GTF8)
- Staphylococcus aureus (strain NCTC 8325 / PS 47): lipM (Q2FY37)
- Staphylococcus epidermidis (strain ATCC 35984 / DSM 28319 / BCRC 17069 / CCUG 31568 / BM 3577 / RP62A): lipM (Q5HP16)
- Streptomyces avermitilis (strain ATCC 31267 / DSM 46492 / JCM 5070 / NBRC 14893 / NCIMB 12804 / NRRL 8165 / MA-4680): lipB (Q82AP6)
- Streptomyces coelicolor (strain ATCC BAA-471 / A3(2) / M145): lipB (Q8CK04)
- Streptomyces griseus subsp. griseus (strain JCM 4626 / CBS 651.72 / NBRC 13350 / KCC S-0626 / ISP 5235): lipB (B1VZM4)
- Stutzerimonas stutzeri (strain A1501) (Pseudomonas stutzeri): lipB (A4VQZ7)
- Symbiobacterium thermophilum (strain DSM 24528 / JCM 14929 / IAM 14863 / T): lipM (Q67N40)
- Synechococcus elongatus (strain ATCC 33912 / PCC 7942 / FACHB-805) (Anacystis nidulans R2): lipB (Q31KN6)
- Synechococcus sp. (strain ATCC 27144 / PCC 6301 / SAUG 1402/1) (Anacystis nidulans): lipB (Q5N180)
- Synechococcus sp. (strain CC9605): lipB (Q3AI29)
- Synechococcus sp. (strain CC9902): lipB (Q3AZ50)
- Synechococcus sp. (strain JA-2-3B'a(2-13)) (Cyanobacteria bacterium Yellowstone B-Prime): lipB (Q2JKB7)
- Synechococcus sp. (strain JA-3-3Ab) (Cyanobacteria bacterium Yellowstone A-Prime): lipB (Q2JTV2)
- Synechococcus sp. (strain WH7803): lipB (A5GJ90)
- Synechocystis sp. (strain ATCC 27184 / PCC 6803 / Kazusa): lipB (P74519)
- Syntrophobacter fumaroxidans (strain DSM 10017 / MPOB): lipB (A0LIW0)
- Syntrophotalea carbinolica (strain DSM 2380 / NBRC 103641 / GraBd1) (Pelobacter carbinolicus): lipB (Q3A7N4)
- Thermoanaerobacter pseudethanolicus (strain ATCC 33223 / 39E) (Clostridium thermohydrosulfuricum): lipB (B0K8D0)
- Thermoanaerobacter sp. (strain X514): lipB (B0K3J8)
- Thermobifida fusca (strain YX): lipB (Q47R87)
- Thermosynechococcus vestitus (strain NIES-2133 / IAM M-273 / BP-1): lipB (Q8DKM7)
- Thermus thermophilus (strain ATCC 27634 / DSM 579 / HB8): lipB (Q5SLQ3)
- Thermus thermophilus (strain ATCC BAA-163 / DSM 7039 / HB27): lipB (Q72GV2)
- Thiobacillus denitrificans (strain ATCC 25259 / T1): lipB (Q3SM28)
- Trichodesmium erythraeum (strain IMS101): lipB (Q10ZL5)
- Trichormus variabilis (strain ATCC 29413 / PCC 7937) (Anabaena variabilis): lipB (Q3M698)
- Tropheryma whipplei (strain TW08/27) (Whipple's bacillus): lipB (Q83I07)
- Tropheryma whipplei (strain Twist) (Whipple's bacillus): lipB (Q83G63)
- Variovorax paradoxus (strain S110): lipB (C5CP20)
- Verminephrobacter eiseniae (strain EF01-2): lipB (A1WF49)
- Vesicomyosocius okutanii subsp. Calyptogena okutanii (strain HA): lipB (A5CWR5)
- Vibrio atlanticus (strain LGP32) (Vibrio splendidus (strain Mel32)): lipB (B7VKE7)
- Vibrio campbellii (strain ATCC BAA-1116): lipB (A7MY97)
- Vibrio cholerae serotype O1 (strain ATCC 39315 / El Tor Inaba N16961): lipB (Q9KTF8)
- Vibrio cholerae serotype O1 (strain ATCC 39541 / Classical Ogawa 395 / O395): lipB (A5F2Y1)
- Vibrio parahaemolyticus serotype O3:K6 (strain RIMD 2210633): lipB (Q87RR0)
- Vibrio vulnificus (strain CMCP6): lipB (Q8DFD2)
- Vibrio vulnificus (strain YJ016): lipB (Q7MN16)
- Wigglesworthia glossinidia brevipalpis: lipB (Q8D326)
- Wolbachia pipientis subsp. Culex pipiens (strain wPip): lipB (B3CLJ0)
- Wolbachia pipientis wMel: lipB (Q73GE2)
- Wolbachia sp. subsp. Brugia malayi (strain TRS): lipB (Q5GT50)
- Xanthomonas campestris pv. campestris (strain 8004): lipB (Q4UYT3)
- Xanthomonas campestris pv. campestris (strain ATCC 33913 / DSM 3586 / NCPPB 528 / LMG 568 / P 25): lipB (Q8P589)
- Xanthomonas campestris pv. campestris (strain B100): lipB (B0RNP8)
- Xanthomonas citri pv. citri (strain 306): lipB (Q8PPL9)
- Xanthomonas euvesicatoria pv. vesicatoria (strain 85-10) (Xanthomonas campestris pv. vesicatoria): lipB (Q3BXQ4)
- Xanthomonas oryzae pv. oryzae (strain KACC10331 / KXO85): lipB (Q5GVR6)
- Xanthomonas oryzae pv. oryzae (strain MAFF 311018): lipB (Q2NYZ1)
- Xenopus tropicalis (Western clawed frog) (Silurana tropicalis): lipt2 (Q0VFH3)
- Xylella fastidiosa (strain 9a5c): lipB (Q9PDV9)
- Xylella fastidiosa (strain Temecula1 / ATCC 700964): lipB (Q87DZ8)
- Yersinia enterocolitica serotype O:8 / biotype 1B (strain NCTC 13174 / 8081): lipB (A1JPR8)
- Yersinia pestis: lipB (Q8ZDG9)
- Yersinia pestis (strain Pestoides F): lipB (A4TP08)
- Yersinia pestis bv. Antiqua (strain Antiqua): lipB (Q1C508)
- Yersinia pestis bv. Antiqua (strain Nepal516): lipB (Q1CKR5)
- Yersinia pseudotuberculosis serotype I (strain IP32953): lipB (Q66DF4)
- Yersinia pseudotuberculosis serotype IB (strain PB1/+): lipB (B2K875)
- Yersinia pseudotuberculosis serotype O:1b (strain IP 31758): lipB (A7FKY8)
- Yersinia pseudotuberculosis serotype O:3 (strain YPIII): lipB (B1JGB6)
- Zymomonas mobilis subsp. mobilis (strain ATCC 31821 / ZM4 / CP4): lipB (Q5NMY4)

This is EC 2.3.1.181, lipoyl(octanoyl) transferase.
Other names: lipoate/octanoate transferase; lipoyl (octanoyl)-[acyl-carrier-protein]-protein N-lipoyltransferase; lipoyl(octanoyl)transferase; lipoyltransferase; octanoyl-[acyl-carrier-protein]-protein N-octanoyltransferase
Class: Transferases (EC 2.-.-.-) > Acyltransferases (EC 2.3.-.-) > Transferring groups other than amino-acyl groups (EC 2.3.1.-)
Comments:
- The first committed step in the biosynthesis of lipoyl cofactor.
- The lipoyl cofactor is essential for the function of several key enzymes involved in oxidative metabolism, as it converts apoprotein into the biologically active holoprotein.
- Examples of such lipoylated proteins include pyruvate dehydrogenase (E2 domain), 2-oxoglutarate dehydrogenase (E2 domain), the branched-chain 2-oxoacid dehydrogenases and the glycine cleavage system (H protein).
- Lipoyl-ACP can also act as a substrate although octanoyl-ACP is likely to be the true substrate.
- The other enzyme involved in the biosynthesis of lipoyl cofactor is EC 2.8.1.8.
- An alternative lipoylation pathway involves EC 2.7.7.63, which can lipoylate apoproteins using exogenous lipoic acid (or its analogs).
